Curated chemical-gene interactions, Comparative Toxicogenomics Database
Organism: Homo sapiens

The compound results in decreased expression of mRNA:
- LMTK1, ABCA3, ABCC8, ABCG4, ABHD1, ACAN, ACTL6B, ADAM33, ADAMTS4, ADAMTSL1, ADAMTSL2, ADGRB1, ADGRD2, ADGRG3, AGAP2, AIF1, AIFM3, ALDH1A2, ALOX15, ANGPT4, ANKRD24, ANKRD30BL, APC2, APOL2, ARID3C, ARMC12, ATP1A3, ATP2B2, ATP4A, AZGP1P1, BEGAIN, BGLAP, BMP8B, C10orf105, C19orf81, C19orf85, C1QL1, C1QL4, C20orf203, C22orf42, C2CD4C, CABP1, CACNA1B, CACNA1E, CACNA1F, CACNG7, CARMIL3, CATSPER4, CCDC144A, CCDC171, CCDC194, CCDC39, CCDC63, CCR7, CDH17, CDH20, CDHR1, CDKL1, CDYLP1, CEACAM7, CEND1, CGA, CGB2, CGB3, CGB5, CGB8, CHD5, CHRNA4, CIBAR2, CIROZ, CKLF-CMTM1, CLEC18A, CLEC18B, CLEC18C, CLPSL1, CLPSL2, CLVS2, CNTFR, CNTNAP3, CNTNAP3C, CORO6, COX6B2, CPNE7, CPNE9, CPSF1P1, CRB1, CRB2, CREB3L3, CRYGD, CRYM, CSF3R, CTSLP3, CYP19A1, CYP4F22, DCLK2, DCLK3, DGKI, DKKL1, DLEC1, DLEU7, DNM1, DNMT3L, DOC2A, DPPA3, DRC5, DTX1, DUSP9, DYDC2, DYRK3, DZIP1L, ELN, EMILIN3, EPHA10, EPHA8, ERFE, ERVFRD-1, ERVV-1, ERVV-2, ESRRB, F10, F7, FAIM2, FAM131C, FAM163B, FAM228A, FAR2P3, FBXO43, FBXW12, FCGBP, FER1L5, FEZF1, FGF23, FGF4, FGF9, FGGY, FIBCD1, FLT3, FMOD, FNDC10, FOXN4, FRMD1, FUT3, FXYD1, FXYD2, FXYD7, GABRA3, GAD2, GARIN5B, GARNL3, GAS2L2 (PMID 37690743)
- GCKR, GCM1, GDAP1L1, GDF5, GFRA2, GFY, GIPC3, GJC2, GLDN, GLI1, GLP1R, GOLGA8T, GPR142, GPR153, GPR61, GRIK2, GRIK3, GRIN2A, GRM2, GSTM5, GUCA1A, GUSBP2, H3C14, HAP1, HAVCR1, HCK, HES3, HEYL, HLA-DMB, HPCA, HPCAL4, HRC, HRH3, HSD11B2, HSD17B1, HSH2D, HSPA12B, HTR1D, HTR6, ICAM5, IFI27L2, IQSEC3, IRF4, JAKMIP1, JAKMIP1-DT, JAM2, JPH4, KASH5, KCNAB3, KCNC1, KCNH1, KCNH6, KCNIP1, KCNJ11, KCNK17, KCNQ3, KIAA1614, KIF17, KIF25, KNDC1, KRT42P, LAG3, LDHD, LGALS16, LINGO3, LRFN1, LRFN2, LRRC15, LRRC4C, LSMEM2, MAOB, MAPT, MARCHF10, MAT1A, MATK, MEF2B, MEGF11, MEIOB, METTL15P1, METTL27, MIP, MMD2, MORN5, MRGPRX1, MROH7-TTC4, MYADML2, MYBPC3, MYCBPAP, MYH11, MYH2, MYO15A, NACAD, NALF2, NAT16, ASPNAT, NCR3, NDUFA3, NECAB2, NEUROG2, NFAM1, NKAIN1, NKAIN3, NLGN3, NLRP10, NOS1, NPC1L1, NPIPA3, NPIPA5, NPIPB10P, NPIPB7, NPIPB9, NR5A1, NRSN1, NUPR1, OLFM2, OPN1SW, OPRD1, OPTC, OR52N4, ORM1, OTOA, OTOF, P2RX3, P2RX5, P2RY8, PABPC1L2A, PABPC1L2B, PAK5, PCDHB7, PDE1B, PDZK1P1, PGAM1P5, PGM5, PHACTR3, PHYHD1, PHYHIP, PIANP, PLCH2, PLIN4, PNMA3, PODNL1, PPEF1, PRAM1, PRELP, PRKCG, PRMT8, PROCA1, PRR9, PRRT1, PRSS33 (PMID 37690743)
- PSD2, PSG6, PSTPIP1, PTGES3L-AARSD1, PTPRN2, RAET1K, RAMP2, RASD2, RFPL2, RIMS4, RLBP1, RNF112, RNF152, ROBO2, RPS27P25, RSPO1, RSPO4, RTBDN, RTL1, RUFY4, SAMD13, SARDH, SBK2, SBK3, SCN11A, SCN4A, SEC14L4, SEC14L5, SERPINA5, SERPINE3, SGCA, SHANK1, SHFL, SHISA7, SIT1, SLC17A7, SLC24A4, SLC30A3, SLC45A3, SLC5A5, SLC6A1, SLC6A10P, SLC6A11, SLC9A5, SMIM38, SNCB, SPTB, SPTBN4, SPTBN5, SSTR3, STAC2, STAG3, STAR, STRC, STX1B, SYCE2, SYN1, SYT3, SYT5, SYT9, TLCD3B, TLE6, TLE7, TMEM114, TMEM151B, TMEM179, TNFRSF1B, TPSD1, TREML2, TSGA10IP, TSHZ2, TTBK1, TTLL6, TUBB4A, UBA7, UPK1A, UQCRHL, USP32P1, VWA5B2, XPNPEP2, YBX2, ZIC4, ZMYND15, ZNF536, ZP3 (PMID 37690743)
- LEP (PMID 22956630)

The compound results in increased expression of mRNA:
- A2ML1, AADACL3, ABCD2, ACP3, ACSS1, ACTR3C, ADAP1, ADCY10, ADCY8, ADGRF1, ADGRL4, ADIRF, ADRA1B, AFAP1, AHR, AKR1C2, AKR1C3, ALS2CL, AMBN, ANKDD1B, ANKRD53, APBB1IP, ARHGAP10, ARHGAP40, ARSL, BFSP1, BHMT2, BICDL2, BMP3, BMS1P10, BOLA2, BST1, C11orf52, C1orf116, C6orf15, CA8, CAB39L, CACNG4, CALB2, CALHM5, CALY, CARD11, CCDC120, CCDC141, CCDC68, CCSER1, CD109, CD177, CDC42BPG, CDKN2A, CDKN2D, CFAP107, CFAP184, CIMAP3, CLDN2, CLDN9, CRIP2, CRPPA, CRYBB1, CYGB, CYP27A1, CYP7B1, DEF6, DKK2, DKK4, DMBX1, DMRTA2, DNAI3, DNM3, DOK3, DSC1, DSG3, DUSP10, DUX4L50, DYSF, EBI3, ECEL1P2, EGFLAM, EPHX1, ESAM, ESRP2, EVA1B, FABP3, FAM219A, FEZF2, FGD5, FGF1, FGF10, FGFBP1, FIBIN, FKBP9P1, FLNB, FLNC, FMO4, FOXD3, FOXI2, FOXI3, FOXL2NB, FRMD6, FRMPD3, FRRS1, GADD45A, GALR1, GBE1, GBP4, GCNT4, GDF6, GDNF, GJB2, GJB3, GNA14, GNRHR, GPAT3, GPC5, GPR39, GRAP, GYG2P1, H2AJ, HCLS1, HECW1, HHIPL2, HLA-B, HLA-DRB1, HOATZ, HS3ST2, HSPD1P6, IGF2, IL17RE, IL36RN, IP6K3, IQANK1, IRX1, IRX2-DT, ITGA3, ITGB4, JAK1, KCNF1, KCNIP4, KCNK9, KIFC3, KRT15, KRT19P1, KRT80, L3MBTL4, LAD1, LAMA4, LAMB3, LAMC2, LGALS12, LIPG (PMID 37690743)
- LMX1B, LOX, LOXL4, LRG1, LRRC3, LTB, LYPD3, MAB21L4, MAL, MAMDC2, MBOAT7, MCTP1, MFSD6L, MGST2, MID2, MIDEAS, MMP14, MPZL3, MRC1, MT1X, MTSS2, MUC2, MUC6, MYL7, MYRFL, MYRIP, NBPF15, NCAM2, NCCRP1, NDRG1, NGF, NIBAN1, NOC2LP1, NOX3, NPR3, NR0B1, NUDT4P2, OR7E91P, OSMR, OVCA2, OVCH2, PALM2AKAP2, PAX8, PCDHA12, PCDHAC1, PCDHAC2, PCDHGC3, PCDHGC4, PCDHGC5, PDE7B, PDGFB, PDZRN4, PKP1, PLA2G4F, PLEK2, PLEKHN1, PNP, PODN, PON3, PPIAP22, PPP3CC, PRRT4, PRRX1, PRSS22, PSAPL1, PSCA, PSD4, PSG1, PSG4, PSG8, PTPRM, PWWP2B, PXK, QRFPR, RASGEF1B, RASGRF1, RBBP8NL, RHOJ, RIPOR1, RNF43, RPLP0P2, RTL5, S100A3, S100A4, S100A9, SCEL, SERTAD4, SH2D3A, SH3RF3, SHB, SIGLEC6, SIM2, SLC13A4, SLC1A4, SLC26A5, SLC2A3P4, SLC34A2, SLC39A2, SLC46A3, SLC6A4, SLC9A2, SLCO2A1, SLITRK3, SMIM11, SMIM5, SMPD1, SNX18P3, SORCS3, SOWAHB, SP140, SPAM1, SPMIP8, SPOCK3, SPTSSB, SRPX2, STEAP3, STK17A, SULT1A2, TACR1, TBC1D2, TFAP2B, TGFB1, TGFB1I1, TGFB3, TGM2, THBD, THSD1, TLR2, TLR4, TLR6, TM4SF1, TM4SF18, TMEM184A, TMEM200B, TMEM40, TMPRSS11F, TMPRSS3, TNFRSF11B, TNFRSF21, TNIP3, TNN, TNS2, TRADD, TRBC2, TRIM43B, TRIM51BP, TRIM69, TRPM2, TRPV6, TSLP (PMID 37690743)
- TSPEAR, TTLL11, TUBB3, UAP1L1, UCN2, UCP1, UPK2, UPK3BL1, UPK3BP1, VAX2, VWA1, WNT2, WNT3A, WNT7A, WNT7B, WNT9B, ZNF488, ZNF547, ZNF860, ZSCAN4 (PMID 37690743)
- GREB1, PGR, TFF1 (PMID 35307500)
- NR1I2 (PMID 31472229)

The compound binds to protein:
- ESR1, ESR2 (PMID 11193391)
- SHBG (PMID 25349334)

The compound results in increased activity of protein:
- ESR1 (PMID 25012808)

The compound results in decreased activity of protein:
- HSD17B6 (PMID 39532263)

The compound affects the expression of:
- MIR375 (PMID 30481674)

Interactions in context:
- the compound inhibits the reaction [Stanozolol binds to and results in increased activity of AR protein] (PMID 29162470)
- [the compound results in decreased activity of HSD17B6 protein] which results in decreased activity of AR protein (PMID 39532263)
- the compound binds to and results in increased activity of ESR1 protein (PMID 23567241, 29162470)
- the compound binds to and results in increased activity of ESR2 protein (PMID 23567241)
- the compound inhibits the reaction [afimoxifene inhibits the reaction [ESRRG protein binds to NCOA2 protein]] (PMID 23583298)
- TYR protein affects the susceptibility to the compound (PMID 19944085)
- UGT2B15 gene SNP affects the metabolism of and affects the susceptibility to [Endocrine Disruptors results in increased abundance of the compound] (PMID 33113465)

Effects on cell and tissue processes:
- the compound affects cellular metabolic process, in Neuroepithelial Cells, Stem Cells (PMID 37690743)
- [Parabens results in increased abundance of the compound] which results in decreased head development, in Head (PMID 32664952)
- [the compound affects miRNA transport] which affects the secretion of MIR375, in Follicular Fluid, Extracellular Vesicles (PMID 30481674)
- [Parabens results in increased abundance of the compound] which results in decreased placenta development, in Placenta (PMID 32664952)
- the compound results in increased positive regulation of cell population proliferation, in MCF-7 Cells (PMID 35307500)
- the compound affects positive regulation of intracellular estrogen receptor signaling pathway, in CHO Cells (PMID 23567241)
- the compound results in increased positive regulation of intracellular estrogen receptor signaling pathway, in Mammary Glands, Human, Cell Line (PMID 25449125)
- the compound results in increased positive regulation of mitotic cell cycle, in MCF-7 Cells (PMID 35307500)
- [Parabens results in increased abundance of the compound] which affects regulation of glomerular filtration, in Kidney (PMID 32645486)
- the compound results in decreased reproductive process, in Genitalia (PMID 27286252)
- the compound results in decreased respiratory system process, in Lung (PMID 30737192)
- [the compound results in increased response to stress] which results in increased abundance of 8-Hydroxy-2'-Deoxyguanosine, in Urine (PMID 23727995)
- [the compound results in increased response to stress] which results in increased abundance of Malondialdehyde, in Urine (PMID 23727995)
- [[Aroclors co-treated with Glutathione co-treated with Uridine Diphosphate Glucuronic Acid co-treated with Phosphoadenosine Phosphosulfate] results in increased xenobiotic metabolic process] promotes the reaction [Aroclors inhibits the reaction [the compound binds to and results in increased activity of ESR1 protein]], in Bone and Bones, Cell Line, Tumor (PMID 29162470)
- [Aroclors results in increased xenobiotic metabolic process] inhibits the reaction [the compound binds to and results in increased activity of ESR1 protein], in Bone and Bones, Cell Line, Tumor (PMID 29162470)
- [Aroclors results in increased xenobiotic metabolic process] inhibits the reaction [the compound inhibits the reaction [Stanozolol binds to and results in increased activity of AR protein]], in Bone and Bones, Cell Line, Tumor (PMID 29162470)

Compound: ethyl-p-hydroxybenzoate (MeSH C012313)
